Smarca2: innate immunity interactions
Curated in InnateDB. Organism: Mus musculus.

- Smarca2 interacts with Alpl (physical association; Alpl dna). chromatin immunoprecipitation assay, fibroblast, embryonic fibroblast cell line, PMID 22270475